A KEGG ortholog group

## Functional classification
  KEGG Orthology (KO) > Brite Hierarchies > Protein families: metabolism > Polyketide biosynthesis proteins
  Polyketide biosynthesis proteins > Polyketide synthase (PKS) > Type II PKS > C9-C14 cyclized polyketide type > Spore pigment PKS

This ortholog is minimal PKS acyl carrier protein.
KEGG ortholog K14669
Symbol: whiEV

## References
  Yu TW and Hopwood DA. Ectopic expression of the Streptomyces coelicolor whiE genes for polyketide spore pigment synthesis and their interaction with the act genes for actinorhodin biosynthesis. Microbiology 141 ( Pt 11):2779-91 (1995) PMID:8535506
